MNXR190113: N-acetylneuraminate transport into lysososme

Reaction: PMF (MNXM01) [side 1] + N-acetyl-beta-neuraminate (MNXM1106047) [side 1] = PMF (MNXM01) [side 2] + N-acetyl-beta-neuraminate (MNXM1106047) [side 2]
Mass and charge balanced. Transport between compartments.

The same reaction in each source database:
- BiGG ACNAMlt (N-acetylneuraminate transport into lysososme): N-Acetylneuraminate [lysosome] + H+ [lysosome] = N-Acetylneuraminate [cytosol] + H+ [cytosol]
- BiGG ACNAMt2 (N-acetylneuraminate proton symport): N-Acetylneuraminate [cytosol] + H+ [cytosol] = N-Acetylneuraminate [extracellular] + H+ [extracellular]
- BiGG ACNAMt2pp (N-acetylneuraminate proton symport (periplasm)): N-Acetylneuraminate [cytosol] + H+ [cytosol] = N-Acetylneuraminate [periplasm] + H+ [periplasm]
- MetaCyc RXN-15314 (N-acetylneuraminate:proton symport): N-acetyl-beta-neuraminate [outside] + H+ [outside] <=> N-acetyl-beta-neuraminate [inside] + H+ [inside]
- ModelSEED rxn45341 (N-acetylneuraminate:proton symport): H+ [outside] + N-Acetyl-beta-neuraminate [outside] = H+ [inside] + N-Acetyl-beta-neuraminate [inside]
- VMH ACNAMlt: h [cytosol] + N-acetylneuraminate [cytosol] => h [lysosome] + N-acetylneuraminate [lysosome]
- VMH ACNAMt2: h [extracellular] + N-acetylneuraminate [extracellular] => h [cytosol] + N-acetylneuraminate [cytosol]
- VMH ACNAMt2rpp: h [periplasm] + N-acetylneuraminate [periplasm] => h [cytosol] + N-acetylneuraminate [cytosol]
